MNXR158916: RXN-8505

Reaction: PMF [side 1] + FADH2 [side 1] + 2 H(+) [side 1] + 4-hydroxyphenylacetate [side 1] + O2 [side 1] = PMF [side 2] + FAD [side 1] + 3,4-dihydroxyphenylacetate [side 1] + H2O [side 1]
Mass and charge balanced. Transport between compartments.

The same reaction in each source database:
- BiGG HPA3MOFAD (RXN-8505): Flavin adenine dinucleotide reduced [cytosol] + H+ [cytosol] + O2 O2 [cytosol] + 4-Hydroxyphenylacetate [cytosol] = Flavin adenine dinucleotide oxidized [cytosol] + H2O H2O [cytosol] + H+ [periplasm] + 3-4-Dihydroxyphenylacetate [cytosol]
